Vitamin D has immunomodulating effects on the adaptive and innate immune systems by altering the behaviour, number as well as cytokine/ growth factor expression of various immune cells
Unveiling the Link: The Potential Roles of Vitamin D in Keloid Pathophysiology. Jaco Kotze, et al. Exp Dermatol. 2025 Feb 03;34(2). PMC11788883, F2

Vitamin D has immunomodulating effects on the adaptive and innate immune systems by altering the behaviour, number as well as cytokine/ growth factor expression of various immune cells. Through its signalling pathway, seen in all these cells, initiated by the binding of vit D3 (1,25(OH)2D) to VDR, the resulting vit 1,25(OH)2D /VDR complex interacts with vit D response elements (VDREs) in target gene promoter regions, thereby regulating their transcription. This complex, favouring binding with retinoid X receptor (RXR), triggers an epigenetic effect, altering the transcription of immune and inflammatory genes. Purple dotted arrows indicate activation of the specific immune cells, and the solid black lines indicate the epigenetic effects of the vit 1,25(OH)2D /VDR complex binding to RXR. Created by Creative Studio and adapted from Cho et al. [32]. MHC, Major histocompatibility complex
